Pathway: ppGpp biosynthesis
Organism: Staphylococcus aureus (strain Mu50 / ATCC 700699)

Class: Purine metabolism

Sub-pathway: ppGpp from GTP
Step 1 of 2: GTP pyrophosphokinase, gene relA (SAV1634), UniProt Q931Q4, EC 2.7.6.5
  GTP + ATP = guanosine 3'-diphosphate 5'-triphosphate + AMP [RHEA:22088]
  Function: In eubacteria ppGpp (guanosine 3'-diphosphate 5'-diphosphate) is a mediator of the stringent response that coordinates a variety of cellular activities in response to changes in nutritional abundance. This enzyme catalyzes the formation of pppGpp which is then hydrolyzed to form ppGpp (By similarity).
